Kinetic measurements of one enzymatic reaction
Homo sapiens: phospholipid-hydroperoxide glutathione peroxidase (EC 1.11.1.12), GPX4 (P36969). Source: Purification of a cytosolic enzyme from human liver with phospholipid hydroperoxide glutathione peroxidase activity (PMID 7851631).
  - forward direction; tissue liver; rate law Michaelis-Menten; pH 7.6, 37 °C; concentration(Reduced glutathione) 0.003 M, concentration(unknown compound) 2.427e-08 katal l^-1, Km((beta-(13-Hydroperoxy-cis-9, trans-11-octadecadienoyl)-gamma-palmitoyl)-L-alpha-phosphatidylcholine) 5.12e-05 ± 9.9e-06 M, Vmax 0.02417 ± 0.001783 katal g^-1, concentration((beta-(13-Hydroperoxy-cis-9, trans-11-octadecadienoyl)-gamma-palmitoyl)-L-alpha-phosphatidylcholine) 0 to 2.1e-05 M
  - forward direction; tissue liver; rate law Michaelis-Menten; pH 7.6, 37 °C; concentration(unknown compound) 1.767e-08 katal l^-1, Km(Reduced glutathione) 0.0015 ± 0.0004 M, concentration(Reduced glutathione) 0 to 0.003 M, concentration((beta-(13-Hydroperoxy-cis-9, trans-11-octadecadienoyl)-gamma-palmitoyl)-L-alpha-phosphatidylcholine) 2.1e-05 M
Homo sapiens: glutathione transferase (EC 2.5.1.18), GSTA1 (P08263). Source: Phospholipid hydroperoxide glutathione peroxidase activity of human glutathione transferases (PMID 9576856).
  - forward direction; rate law Michaelis-Menten; recombinant; pH 7.4, 37 °C; kcat/Km(Reduced glutathione) 87 M^-1 s^-1, Km(Reduced glutathione) 9e-05 ± 2e-05 M, concentration(Reduced glutathione) 0.0001 to 0.004 M, kcat 0.0078 s^-1, concentration((beta-(13-Hydroperoxy-cis-9, trans-11-octadecadienoyl)-gamma-palmitoyl)-L-alpha-phosphatidylcholine) 2.5e-05 M
  - forward direction

Reaction: 2 Reduced glutathione + (beta-(13-Hydroperoxy-cis-9, trans-11-octadecadienoyl)-gamma-palmitoyl)-L-alpha-phosphatidylcholine <-> Unknown + 2 H2O + Oxidized glutathione (SABIO-RK)
MetaNetX Reaction: MNXR131080